MNXR100037: Ganglioside O-acetylation

Reaction: acetyl-CoA + GD3 = 9-O-Ac-alpha-Neu5Ac-(2->8)-alpha-Neu5Ac-(2->3)-beta-D-Gal-(1->4)-beta-D-Glc-(1<->1')-Cer + CoA
Not balanced or not checked.

The same reaction in each source database:
- BiGG GAO1_cho (Ganglioside O-acetylation): Coenzyme A + 9-O-Acetylated GD3 = Acetyl-CoA + GD3
- BiGG GAO1g_cho (Ganglioside O-acetylation): Coenzyme A + 9-O-Acetylated GD3 = Acetyl-CoA + GD3
